IMP biosynthesis via de novo pathway in Bacteroides fragilis (strain ATCC 25285 / DSM 2151 / CCUG 4856 / JCM 11019 / LMG 10263 / NCTC 9343 / Onslow / VPI 2553 / EN-2)

Class: Purine metabolism

Sub-pathway: 5-amino-1-(5-phospho-D-ribosyl)imidazole-4-carboxamide from 5-amino-1-(5-phospho-D-ribosyl)imidazole-4-carboxylate
Step 1 of 2: Phosphoribosylaminoimidazole-succinocarboxamide synthase, gene purC (BF0840), UniProt Q5LH03, EC 6.3.2.6
  5-amino-1-(5-phospho-D-ribosyl)imidazole-4-carboxylate + L-aspartate + ATP = (2S)-2-[5-amino-1-(5-phospho-beta-D-ribosyl)imidazole-4-carboxamido]succinate + ADP + phosphate + 2 H(+) [RHEA:22628]
  Evidence for the pathway: by sequence model

Sub-pathway: N(2)-formyl-N(1)-(5-phospho-D-ribosyl)glycinamide from N(1)-(5-phospho-D-ribosyl)glycinamide (formate route)
Step 1 of 1: Formate-dependent phosphoribosylglycinamide formyltransferase, gene purT (BF2226), UniProt Q5LD90, EC 6.3.1.21
  N(1)-(5-phospho-beta-D-ribosyl)glycinamide + formate + ATP => N(2)-formyl-N(1)-(5-phospho-beta-D-ribosyl)glycinamide + ADP + phosphate + H(+) [RHEA:24829]
  Function: Involved in the de novo purine biosynthesis. Catalyzes the transfer of formate to 5-phospho-ribosyl-glycinamide (GAR), producing 5-phospho-ribosyl-N-formylglycinamide (FGAR). Formate is provided by PurU via hydrolysis of 10-formyl-tetrahydrofolate.
  Evidence for the pathway: by sequence model
